Cell Envelope Biosynthesis in Shigella dysenteriae Sd197
Subsystem of iSDY_1059, a genome-scale metabolic model of Shigella dysenteriae Sd197. It holds 128 reactions and 45 genes.

- Acetoacetyl-ACP + H+ + NADPH <-> (3R)-3-Hydroxyacyl-[acyl-carrier protein] + NADP+ in the cytosol. 3-oxoacyl-[acyl-carrier-protein] reductase (n-C4:0) (EC 1.1.1.100), encoded by fabG.
- (3R)-3-Hydroxyacyl-[acyl-carrier protein] -> But-2-enoyl-[acyl-carrier protein] + H2O in the cytosol. 3-hydroxyacyl-[acyl-carrier-protein] dehydratase (n-C4:0) (EC 4.2.1.58), encoded by fabA or fabZ.
- But-2-enoyl-[acyl-carrier protein] + H+ + NADH -> Butyryl-ACP (n-C4:0ACP) + NAD+ in the cytosol. Enoyl-[acyl-carrier-protein] reductase (NADH) (n-C4:0) (EC 2.3.1.-), encoded by fabI.
- Butyryl-ACP (n-C4:0ACP) + H+ + Malonyl-[acyl-carrier protein] -> 3-Oxohexanoyl-[acyl-carrier protein] + Acyl carrier protein + CO2 in the cytosol. 3-oxoacyl-[acyl-carrier-protein] synthase (n-C6:0) (EC 2.3.1.86), encoded by fabF or fabB.
- 3-Oxohexanoyl-[acyl-carrier protein] + H+ + NADPH <-> (R)-3-Hydroxyhexanoyl-[acyl-carrier protein] + NADP+ in the cytosol. 3-oxoacyl-[acyl-carrier-protein] reductase (n-C6:0) (EC 2.3.1.86, 2.3.1.-, 2.3.1.85, 1.1.1.100), encoded by fabG.
- (R)-3-Hydroxyhexanoyl-[acyl-carrier protein] -> H2O + Trans-Hex-2-enoyl-[acyl-carrier protein] in the cytosol. 3-hydroxyacyl-[acyl-carrier-protein] dehydratase (n-C6:0) (EC 2.3.1.85, 4.2.1.58, 2.3.1.86, 4.2.1.59, 2.3.1.-), encoded by fabA or fabZ.
- H+ + NADH + Trans-Hex-2-enoyl-[acyl-carrier protein] -> Hexanoyl-ACP (n-C6:0ACP) + NAD+ in the cytosol. Enoyl-[acyl-carrier-protein] reductase (NADH) (n-C6:0) (EC 2.3.1.-), encoded by fabI.
- H+ + Hexanoyl-ACP (n-C6:0ACP) + Malonyl-[acyl-carrier protein] -> 3-Oxooctanoyl-[acyl-carrier protein] + Acyl carrier protein + CO2 in the cytosol. 3-oxoacyl-[acyl-carrier-protein] synthase (n-C8:0) (EC 2.3.1.86), encoded by fabB or fabF.
- 3-Oxooctanoyl-[acyl-carrier protein] + H+ + NADPH <-> (R)-3-Hydroxyoctanoyl-[acyl-carrier protein] + NADP+ in the cytosol. 3-oxoacyl-[acyl-carrier-protein] reductase (n-C8:0) (EC 2.3.1.86, 2.3.1.-, 2.3.1.85, 1.1.1.100), encoded by fabG.
- (R)-3-Hydroxyoctanoyl-[acyl-carrier protein] -> H2O + Trans-Oct-2-enoyl-[acyl-carrier protein] in the cytosol. 3-hydroxyacyl-[acyl-carrier-protein] dehydratase (n-C8:0) (EC 2.3.1.85, 4.2.1.58, 2.3.1.86, 4.2.1.61, 4.2.1.59, 2.3.1.-), encoded by fabA or fabZ.
- H+ + NADH + Trans-Oct-2-enoyl-[acyl-carrier protein] -> NAD+ + Octanoyl-ACP (n-C8:0ACP) in the cytosol. Enoyl-[acyl-carrier-protein] reductase (NADH) (n-C8:0) (EC 2.3.1.-), encoded by fabI.
- H+ + Malonyl-[acyl-carrier protein] + Octanoyl-ACP (n-C8:0ACP) -> 3-Oxodecanoyl-[acyl-carrier protein] + Acyl carrier protein + CO2 in the cytosol. 3-oxoacyl-[acyl-carrier-protein] synthase (n-C10:0) (EC 2.3.1.86), encoded by fabB or fabF.
- 3-Oxodecanoyl-[acyl-carrier protein] + H+ + NADPH <-> (R)-3-Hydroxydecanoyl-[acyl-carrier protein] + NADP+ in the cytosol. 3-oxoacyl-[acyl-carrier-protein] reductase (n-C10:0) (EC 2.3.1.86, 2.3.1.-, 2.3.1.85, 1.1.1.100), encoded by fabG.
- (R)-3-Hydroxydecanoyl-[acyl-carrier protein] -> H2O + Trans-Dec-2-enoyl-[acyl-carrier protein] in the cytosol. 3-hydroxyacyl-[acyl-carrier-protein] dehydratase (n-C10:0) (EC 2.3.1.85, 4.2.1.58, 4.2.1.60, 2.3.1.86, 4.2.1.61, 4.2.1.59, 2.3.1.-), encoded by fabA or fabZ.
- H+ + NADH + Trans-Dec-2-enoyl-[acyl-carrier protein] -> Decanoyl-ACP (n-C10:0ACP) + NAD+ in the cytosol. Enoyl-[acyl-carrier-protein] reductase (NADH) (n-C10:0) (EC 2.3.1.-), encoded by fabI.
- Decanoyl-ACP (n-C10:0ACP) + H+ + Malonyl-[acyl-carrier protein] -> 3-Oxododecanoyl-[acyl-carrier protein] + Acyl carrier protein + CO2 in the cytosol. 3-oxoacyl-[acyl-carrier-protein] synthase (n-C12:0) (EC 2.3.1.86), encoded by fabF or fabB.
- 3-Oxododecanoyl-[acyl-carrier protein] + H+ + NADPH <-> (R)-3-Hydroxydodecanoyl-[acyl-carrier protein] + NADP+ in the cytosol. 3-oxoacyl-[acyl-carrier-protein] reductase (n-C12:0) (EC 2.3.1.86, 2.3.1.-, 2.3.1.85, 1.1.1.100), encoded by fabG.
- (R)-3-Hydroxydodecanoyl-[acyl-carrier protein] -> H2O + Trans-Dodec-2-enoyl-[acyl-carrier protein] in the cytosol. 3-hydroxyacyl-[acyl-carrier-protein] dehydratase (n-C12:0) (EC 2.3.1.85, 4.2.1.58, 4.2.1.60, 2.3.1.86, 4.2.1.61, 4.2.1.59, 2.3.1.-), encoded by fabZ or fabA.
- H+ + NADH + Trans-Dodec-2-enoyl-[acyl-carrier protein] -> Dodecanoyl-ACP (n-C12:0ACP) + NAD+ in the cytosol. Enoyl-[acyl-carrier-protein] reductase (NADH) (n-C12:0) (EC 2.3.1.-), encoded by fabI.
- Dodecanoyl-ACP (n-C12:0ACP) + H+ + Malonyl-[acyl-carrier protein] -> 3-Oxotetradecanoyl-[acyl-carrier protein] + Acyl carrier protein + CO2 in the cytosol. 3-oxoacyl-[acyl-carrier-protein] synthase (n-C14:0) (EC 2.3.1.86), encoded by fabB or fabF.
- 3-Oxotetradecanoyl-[acyl-carrier protein] + H+ + NADPH <-> (R)-3-Hydroxytetradecanoyl-[acyl-carrier protein] + NADP+ in the cytosol. 3-oxoacyl-[acyl-carrier-protein] reductase (n-C14:0) (EC 2.3.1.86, 2.3.1.-, 2.3.1.85, 1.1.1.100), encoded by fabG.
- (R)-3-Hydroxytetradecanoyl-[acyl-carrier protein] -> H2O + Trans-Tetradec-2-enoyl-[acyl-carrier protein] in the cytosol. 3-hydroxyacyl-[acyl-carrier-protein] dehydratase (n-C14:0) (EC 2.3.1.85, 2.3.1.86, 4.2.1.61, 4.2.1.59, 2.3.1.-), encoded by fabA or fabZ.
- H+ + NADH + Trans-Tetradec-2-enoyl-[acyl-carrier protein] -> Myristoyl-ACP (n-C14:0ACP) + NAD+ in the cytosol. Enoyl-[acyl-carrier-protein] reductase (NADH) (n-C14:0) (EC 2.3.1.-), encoded by fabI.
- H+ + Malonyl-[acyl-carrier protein] + Myristoyl-ACP (n-C14:0ACP) -> 3-Oxohexadecanoyl-[acyl-carrier protein] + Acyl carrier protein + CO2 in the cytosol. 3-oxoacyl-[acyl-carrier-protein] synthase (n-C16:0) (EC 2.3.1.86), encoded by fabB or fabF.
- 3-Oxohexadecanoyl-[acyl-carrier protein] + H+ + NADPH <-> R-3-hydroxypalmitoyl-[acyl-carrier protein] + NADP+ in the cytosol. 3-oxoacyl-[acyl-carrier-protein] reductase (n-C16:0) (EC 2.3.1.86, 2.3.1.-, 2.3.1.85, 1.1.1.100), encoded by fabG.
- R-3-hydroxypalmitoyl-[acyl-carrier protein] -> H2O + Trans-Hexadec-2-enoyl-[acyl-carrier protein] in the cytosol. 3-hydroxyacyl-[acyl-carrier-protein] dehydratase (n-C16:0) (EC 2.3.1.85, 2.3.1.86, 4.2.1.61, 4.2.1.59, 2.3.1.-), encoded by fabA or fabZ.
- H+ + NADPH + Trans-Hexadec-2-enoyl-[acyl-carrier protein] -> NADP+ + Palmitoyl-ACP (n-C16:0ACP) in the cytosol. Enoyl-[acyl-carrier-protein] reductase (NADPH) (n-C16:0) (EC 1.3.1.10), encoded by fabI.
- H+ + Malonyl-[acyl-carrier protein] + Palmitoyl-ACP (n-C16:0ACP) -> 3-Oxooctadecanoyl-[acyl-carrier protein] + Acyl carrier protein + CO2 in the cytosol. 3-oxoacyl-[acyl-carrier-protein] synthase (n-C18:0) (EC 2.3.1.41), encoded by fabF or fabB.
- 3-Oxooctadecanoyl-[acyl-carrier protein] + H+ + NADPH <-> (R)-3-Hydroxyoctadecanoyl-[acyl-carrier protein] + NADP+ in the cytosol. 3-oxoacyl-[acyl-carrier-protein] reductase (n-C18:0) (EC 1.1.1.100), encoded by fabG.
- (R)-3-Hydroxyoctadecanoyl-[acyl-carrier protein] -> H2O + Trans-octadec-2-enoyl-[acyl-carrier protein] in the cytosol. 3-hydroxyacyl-[acyl-carrier-protein] dehydratase (n-C18:0) (EC 4.2.1.61, 4.2.1.-, 2.3.1.-), encoded by fabA or fabZ.
- H+ + NADH + Trans-octadec-2-enoyl-[acyl-carrier protein] -> NAD+ + Octadecanoyl-ACP (n-C18:0ACP) in the cytosol. Enoyl-[acyl-carrier-protein] reductase (NADH) (n-C18:0) (EC 1.3.1.9), encoded by fabI.
- H+ + NADPH + Trans-octadec-2-enoyl-[acyl-carrier protein] -> NADP+ + Octadecanoyl-ACP (n-C18:0ACP) in the cytosol. Enoyl-[acyl-carrier-protein] reductase (NADPH) (n-C18:0) (EC 1.3.1.10), encoded by fabI.
- Acyl carrier protein + ATP + Tetradecanoate (n-C14:0) -> AMP + Myristoyl-ACP (n-C14:0ACP) + Diphosphate in the cytosol. Acyl-[acyl-carrier-protein] synthetase (n-C14:0) (EC 6.2.1.20), encoded by aas and acpP.
- H2O + Myristoyl-ACP (n-C14:0ACP) -> Acyl carrier protein + H+ + Tetradecanoate (n-C14:0) in the cytosol. Fatty-acyl-ACP hydrolase (EC 3.1.2.14), encoded by acpH.
- Acyl carrier protein + ATP + Tetradecenoate (n-C14:1) -> AMP + Diphosphate + Cis-tetradec-7-enoyl-[acyl-carrier protein] (n-C14:1) in the cytosol. Acyl-[acyl-carrier-protein] synthetase  (n-C14:1) (EC 6.2.1.20), encoded by aas and acpP.
- H+ + Malonyl-[acyl-carrier protein] + Cis-tetradec-7-enoyl-[acyl-carrier protein] (n-C14:1) -> 3-oxo-cis-palm-9-eoyl-[acyl-carrier protein] + Acyl carrier protein + CO2 in the cytosol. 3-oxoacyl-[acyl-carrier-protein] synthase (n-C16:1) (EC 2.3.1.41), encoded by fabB.
- 3-oxo-cis-palm-9-eoyl-[acyl-carrier protein] + H+ + NADPH -> (R)-3-hydroxy-cis-palm-9-eoyl-[acyl-carrier protein] + NADP+ in the cytosol. 3-oxoacyl-[acyl-carrier-protein] reductase (n-C16:1) (EC 1.1.1.100), encoded by fabG.
- (R)-3-hydroxy-cis-palm-9-eoyl-[acyl-carrier protein] -> H2O + Trans-3-cis-9-palmitoleoyl-[acyl-carrier protein] in the cytosol. 3-hydroxyacyl-[acyl-carrier-protein] dehydratase (n-C16:1) (EC 4.2.1.61), encoded by fabZ or fabA.
- H+ + NADH + Trans-3-cis-9-palmitoleoyl-[acyl-carrier protein] -> Cis-hexadec-9-enoyl-[acyl-carrier protein] (n-C16:1) + NAD+ in the cytosol. Enoyl-[acyl-carrier-protein] reductase (NADH) (n-C16:1) (EC 1.3.1.9), encoded by fabI.
- H+ + Cis-hexadec-9-enoyl-[acyl-carrier protein] (n-C16:1) + Malonyl-[acyl-carrier protein] -> 3-oxo-cis-vacc-11-enoyl-[acyl-carrier protein] + Acyl carrier protein + CO2 in the cytosol. 3-oxoacyl-[acyl-carrier-protein] synthase (n-C18:1) (EC 2.3.1.179), encoded by fabF.
- 3-oxo-cis-vacc-11-enoyl-[acyl-carrier protein] + H+ + NADPH -> (R)-3-hydroxy-cis-vacc-11-enoyl-[acyl-carrier protein] + NADP+ in the cytosol. 3-oxoacyl-[acyl-carrier-protein] reductase (n-C18:1) (EC 1.1.1.100), encoded by fabG.
- (R)-3-hydroxy-cis-vacc-11-enoyl-[acyl-carrier protein] -> H2O + Trans-3-cis-11-vacceoyl-[acyl-carrier protein] in the cytosol. 3-hydroxyacyl-[acyl-carrier-protein] dehydratase (n-C18:1) (EC 4.2.1.61), encoded by fabA or fabZ.
- H+ + NADH + Trans-3-cis-11-vacceoyl-[acyl-carrier protein] -> NAD+ + Cis-octadec-11-enoyl-[acyl-carrier protein] (n-C18:1) in the cytosol. Enoyl-[acyl-carrier-protein] reductase (NADH) (n-C18:1) (EC 1.3.1.9), encoded by fabI.
- H+ + NADPH + Trans-3-cis-11-vacceoyl-[acyl-carrier protein] -> NADP+ + Cis-octadec-11-enoyl-[acyl-carrier protein] (n-C18:1) in the cytosol. Enoyl-[acyl-carrier-protein] reductase (NADPH) (n-C18:1) (EC 1.3.1.10), encoded by fabI.
- Acyl carrier protein + ATP + Hexadecanoate (n-C16:0) -> AMP + Palmitoyl-ACP (n-C16:0ACP) + Diphosphate in the cytosol. Acyl-[acyl-carrier-protein] synthetase  (n-C16:0) (EC 6.2.1.20), encoded by aas and acpP.
- H2O + Palmitoyl-ACP (n-C16:0ACP) -> Acyl carrier protein + H+ + Hexadecanoate (n-C16:0) in the cytosol. Fatty-acyl-ACP hydrolase (EC 3.1.2.14), encoded by acpH.
- Acyl carrier protein + ATP + Hexadecenoate (n-C16:1) -> AMP + Cis-hexadec-9-enoyl-[acyl-carrier protein] (n-C16:1) + Diphosphate in the cytosol. Acyl-[acyl-carrier-protein] synthetase  (n-C16:1), encoded by aas and acpP.
- H2O + Cis-hexadec-9-enoyl-[acyl-carrier protein] (n-C16:1) -> Acyl carrier protein + H+ + Hexadecenoate (n-C16:1) in the cytosol. Fatty-acyl-ACP hydrolase (EC 3.1.2.14), encoded by acpH.
- Acyl carrier protein + ATP + Octadecenoate (n-C18:1) -> AMP + Cis-octadec-11-enoyl-[acyl-carrier protein] (n-C18:1) + Diphosphate in the cytosol. Acyl-[acyl-carrier-protein] synthetase  (n-C18:1), encoded by aas and acpP.
- Acyl carrier protein + ATP + Octadecanoate (n-C18:0) -> AMP + Octadecanoyl-ACP (n-C18:0ACP) + Diphosphate in the cytosol. Acyl-[acyl-carrier-protein] synthetase  (n-C18:0) (EC 6.2.1.20), encoded by aas and acpP.
- Acyl carrier protein + ATP + Dodecanoate (n-C12:0) -> AMP + Dodecanoyl-ACP (n-C12:0ACP) + Diphosphate in the cytosol. Acyl-[acyl-carrier-protein] synthetase  (n-C12:0) (EC 6.2.1.), encoded by aas and acpP.
- Dodecanoyl-ACP (n-C12:0ACP) + H2O -> Acyl carrier protein + Dodecanoate (n-C12:0) + H+ in the cytosol. Fatty-acyl-ACP hydrolase (EC 3.1.2.21), encoded by acpH.
- Acyl carrier protein + ATP + Decanoate (n-C10:0) -> AMP + Decanoyl-ACP (n-C10:0ACP) + Diphosphate in the cytosol. Acyl-[acyl-carrier-protein] synthetase  (n-C10:0) (EC 6.2.1.20), encoded by aas and acpP.
- Decanoyl-ACP (n-C10:0ACP) + H2O -> Acyl carrier protein + Decanoate (n-C10:0) + H+ in the cytosol. Fatty-acyl-ACP hydrolase (EC 3.1.2.21), encoded by acpH.
- Acyl carrier protein + ATP + Octanoate (n-C8:0) -> AMP + Octanoyl-ACP (n-C8:0ACP) + Diphosphate in the cytosol. Acyl-[acyl-carrier-protein] synthetase  (n-C8:0) (EC 6.2.1.), encoded by aas and acpP.
- H2O + Octanoyl-ACP (n-C8:0ACP) -> Acyl carrier protein + H+ + Octanoate (n-C8:0) in the cytosol. Fatty-acyl-ACP hydrolase (EC 3.1.2.21), encoded by acpH.
- H+ + NADPH + Trans-3-cis-9-palmitoleoyl-[acyl-carrier protein] -> Cis-hexadec-9-enoyl-[acyl-carrier protein] (n-C16:1) + NADP+ in the cytosol. Enoyl-[acyl-carrier-protein] reductase (NADPH) (n-C16:1) (EC 1.3.1.10), encoded by fabI.
- H2O + Cis-tetradec-7-enoyl-[acyl-carrier protein] (n-C14:1) -> Acyl carrier protein + H+ + Tetradecenoate (n-C14:1) in the cytosol. Fatty-acyl-ACP hydrolase (EC 3.1.2.14), encoded by acpH.
- H+ + NADH + Trans-Hexadec-2-enoyl-[acyl-carrier protein] -> NAD+ + Palmitoyl-ACP (n-C16:0ACP) in the cytosol. Enoyl-[acyl-carrier-protein] reductase (NADH) (n-C16:0) (EC 1.3.1.9), encoded by fabI.
- H+ + NADPH + Trans-Tetradec-2-enoyl-[acyl-carrier protein] -> Myristoyl-ACP (n-C14:0ACP) + NADP+ in the cytosol. Enoyl-[acyl-carrier-protein] reductase (NADPH) (n-C14:0) (EC 2.3.1.86), encoded by fabI.
- H+ + NADPH + Trans-Dodec-2-enoyl-[acyl-carrier protein] -> Dodecanoyl-ACP (n-C12:0ACP) + NADP+ in the cytosol. Enoyl-[acyl-carrier-protein] reductase (NADPH) (n-C12:0) (EC 2.3.1.86), encoded by fabI.
- H+ + NADPH + Trans-Dec-2-enoyl-[acyl-carrier protein] -> Decanoyl-ACP (n-C10:0ACP) + NADP+ in the cytosol. Enoyl-[acyl-carrier-protein] reductase (NADPH) (n-C10:0) (EC 2.3.1.86), encoded by fabI.
- Trans-Dec-2-enoyl-[acyl-carrier protein] <-> Cis-dec-3-enoyl-[acyl-carrier protein] (n-C10:1) in the cytosol. Trans-2-decenoyl-ACP isomerase, encoded by fabA.
- Cis-dec-3-enoyl-[acyl-carrier protein] (n-C10:1) + H+ + Malonyl-[acyl-carrier protein] -> 3-oxo-cis-dodec-5-enoyl-[acyl-carrier protein] + Acyl carrier protein + CO2 in the cytosol. 3-oxoacyl-[acyl-carrier-protein] synthase (n-C12:1) (EC 2.3.1.41), encoded by fabB.
- 3-oxo-cis-dodec-5-enoyl-[acyl-carrier protein] + H+ + NADPH -> (R)-3-hydroxy-cis-dodec-5-enoyl-[acyl-carrier protein] + NADP+ in the cytosol. 3-oxoacyl-[acyl-carrier-protein] reductase (n-C12:1) (EC 1.1.1.100), encoded by fabG.
- (R)-3-hydroxy-cis-dodec-5-enoyl-[acyl-carrier protein] -> H2O + Trans-3-cis-5-dodecenoyl-[acyl-carrier protein] in the cytosol. 3-hydroxyacyl-[acyl-carrier-protein] dehydratase (n-C12:1) (EC 4.2.1.61), encoded by fabZ or fabA.
- H+ + NADH + Trans-3-cis-5-dodecenoyl-[acyl-carrier protein] -> Cis-dodec-5-enoyl-[acyl-carrier protein] (n-C12:1) + NAD+ in the cytosol. Enoyl-[acyl-carrier-protein] reductase (NADH) (n-C12:1) (EC 1.3.1.9), encoded by fabI.
- Cis-dodec-5-enoyl-[acyl-carrier protein] (n-C12:1) + H+ + Malonyl-[acyl-carrier protein] -> 3-oxo-cis-myristol-7-eoyl-[acyl-carrier protein] + Acyl carrier protein + CO2 in the cytosol. 3-oxoacyl-[acyl-carrier-protein] synthase (n-C14:1) (EC 2.3.1.41), encoded by fabB.
- 3-oxo-cis-myristol-7-eoyl-[acyl-carrier protein] + H+ + NADPH -> (R)-3-hydroxy-cis-myristol-7-eoyl-[acyl-carrier protein] + NADP+ in the cytosol. 3-oxoacyl-[acyl-carrier-protein] reductase (n-C14:1) (EC 1.1.1.100), encoded by fabG.
- (R)-3-hydroxy-cis-myristol-7-eoyl-[acyl-carrier protein] -> H2O + Trans-3-cis-7-myristoleoyl-[acyl-carrier protein] in the cytosol. 3-hydroxyacyl-[acyl-carrier-protein] dehydratase (n-C14:1) (EC 4.2.1.61), encoded by fabA or fabZ.
- H+ + NADH + Trans-3-cis-7-myristoleoyl-[acyl-carrier protein] -> NAD+ + Cis-tetradec-7-enoyl-[acyl-carrier protein] (n-C14:1) in the cytosol. Enoyl-[acyl-carrier-protein] reductase (NADH) (n-C14:1) (EC 1.3.1.9), encoded by fabI.
- H+ + NADPH + Trans-3-cis-7-myristoleoyl-[acyl-carrier protein] -> NADP+ + Cis-tetradec-7-enoyl-[acyl-carrier protein] (n-C14:1) in the cytosol. Enoyl-[acyl-carrier-protein] reductase (NADPH) (n-C14:1) (EC 1.3.1.10), encoded by fabI.
- H+ + NADPH + Trans-3-cis-5-dodecenoyl-[acyl-carrier protein] -> Cis-dodec-5-enoyl-[acyl-carrier protein] (n-C12:1) + NADP+ in the cytosol. Enoyl-[acyl-carrier-protein] reductase (NADPH) (n-C12:1) (EC 1.3.1.10), encoded by fabI.
- H+ + NADPH + Trans-Oct-2-enoyl-[acyl-carrier protein] -> NADP+ + Octanoyl-ACP (n-C8:0ACP) in the cytosol. Enoyl-[acyl-carrier-protein] reductase (NADPH) (n-C8:0) (EC 2.3.1.86), encoded by fabI.
- H+ + NADPH + Trans-Hex-2-enoyl-[acyl-carrier protein] -> Hexanoyl-ACP (n-C6:0ACP) + NADP+ in the cytosol. Enoyl-[acyl-carrier-protein] reductase (NADPH) (n-C6:0) (EC 2.3.1.86), encoded by fabI.
- But-2-enoyl-[acyl-carrier protein] + H+ + NADPH -> Butyryl-ACP (n-C4:0ACP) + NADP+ in the cytosol. Enoyl-[acyl-carrier-protein] reductase (NADPH) (n-C4:0) (EC 2.3.1.86), encoded by fabI.
- 2 D-Alanine + ATP <-> ADP + D-Alanyl-D-alanine + H+ + Phosphate in the cytosol. D-alanine-D-alanine ligase (reversible) (EC 6.3.2.4), encoded by ddlA or ddlB.
- D-Alanyl-D-alanine + ATP + UDP-N-acetylmuramoyl-L-alanyl-D-gamma-glutamyl-meso-2,6-diaminopimelate -> ADP + H+ + Phosphate + UDP-N-acetylmuramoyl-L-alanyl-D-glutamyl-meso-2,6-diaminopimeloyl-D-alanyl-D-alanine in the cytosol. UDP-N-acetylmuramoyl-L-alanyl-D-glutamyl-meso-2,6-diaminopimeloyl-D-alanyl-D-alanine synthetase (EC 6.3.2.10), encoded by murF.
- Undecaprenyl phosphate + UDP-N-acetylmuramoyl-L-alanyl-D-glutamyl-meso-2,6-diaminopimeloyl-D-alanyl-D-alanine -> Undecaprenyl-diphospho-N-acetylmuramoyl-L-alanyl-D-glutamyl-meso-2,6-diaminopimeloyl-D-alanyl-D-alanine + UMP in the cytosol. Phospho-N-acetylmuramoyl-pentapeptide-transferase (meso-2,6-diaminopimelate) (EC 2.7.8.13), encoded by mraY.
- UDP-N-acetyl-D-glucosamine + Undecaprenyl-diphospho-N-acetylmuramoyl-L-alanyl-D-glutamyl-meso-2,6-diaminopimeloyl-D-alanyl-D-alanine -> H+ + Undecaprenyl-diphospho-N-acetylmuramoyl-(N-acetylglucosamine)-L-ala-D-glu-meso-2,6-diaminopimeloyl-D-ala-D-ala + UDP in the cytosol. UDP-N-acetylglucosamine-N-acetylmuramyl-(pentapeptide)pyrophosphoryl-undecaprenol N-acetylglucosamine transferase (EC 2.4.1.227), encoded by murG.
- ATP [cytosol] + CoA [cytosol] + Decanoate (n-C10:0) [periplasm] + H+ [periplasm] -> AMP [cytosol] + Decanoyl-CoA (n-C10:0CoA) [cytosol] + H+ [cytosol] + Diphosphate [cytosol]. Fatty-acid-CoA ligase (decanoate transport via vectoral Co-A coupling), encoded by fadD or fadK.
- Decanoyl-CoA (n-C10:0CoA) + H2O -> CoA + Decanoate (n-C10:0) + H+ in the cytosol. Fatty-acid-CoA thioesterase (decanoate) (EC 3.1.2.2), encoded by tesB.
- ATP [cytosol] + CoA [cytosol] + Dodecanoate (n-C12:0) [periplasm] + H+ [periplasm] -> AMP [cytosol] + Dodecanoyl-CoA (n-C12:0CoA) [cytosol] + H+ [cytosol] + Diphosphate [cytosol]. Fatty-acid-CoA ligase (dodecanoate transport via vectoral Co-A coupling), encoded by fadK or fadD.
- Dodecanoyl-CoA (n-C12:0CoA) + H2O -> CoA + Dodecanoate (n-C12:0) + H+ in the cytosol. Fatty-acid-CoA thioesterase (dodecanoate) (EC 3.1.2.2), encoded by tesB.
- ATP [cytosol] + CoA [cytosol] + H+ [periplasm] + Tetradecanoate (n-C14:0) [periplasm] -> AMP [cytosol] + H+ [cytosol] + Diphosphate [cytosol] + Tetradecanoyl-CoA (n-C14:0CoA) [cytosol]. Fatty-acid-CoA ligase (tetradecanoate transport via vectoral Co-A coupling), encoded by fadK or fadD.
- H2O + Tetradecanoyl-CoA (n-C14:0CoA) -> CoA + H+ + Tetradecanoate (n-C14:0) in the cytosol. Fatty-acid-CoA thioesterase (tetradecanoate) (EC 3.1.2.2), encoded by tesB.
- ATP [cytosol] + CoA [cytosol] + H+ [periplasm] + Tetradecenoate (n-C14:1) [periplasm] -> AMP [cytosol] + H+ [cytosol] + Diphosphate [cytosol] + Tetradecenoyl-CoA (n-C14:1CoA) [cytosol]. Fatty-acid-CoA ligase (tetradecenoate transport via vectoral Co-A coupling), encoded by fadK or fadD.
- H2O + Tetradecenoyl-CoA (n-C14:1CoA) -> CoA + H+ + Tetradecenoate (n-C14:1) in the cytosol. Fatty-acid-CoA thioesterase (tetradecenoate), encoded by tesB.
- ATP [cytosol] + CoA [cytosol] + H+ [periplasm] + Hexadecanoate (n-C16:0) [periplasm] -> AMP [cytosol] + H+ [cytosol] + Palmitoyl-CoA (n-C16:0CoA) [cytosol] + Diphosphate [cytosol]. Fatty-acid-CoA ligase (hexadecanoate transport via vectoral Co-A coupling), encoded by fadK or fadD.
- H2O + Palmitoyl-CoA (n-C16:0CoA) -> CoA + H+ + Hexadecanoate (n-C16:0) in the cytosol. Fatty-acid-CoA thioesterase (hexadecanoate) (EC 3.1.2.22, 3.1.2.2), encoded by tesB.
- ATP [cytosol] + CoA [cytosol] + H+ [periplasm] + Hexadecenoate (n-C16:1) [periplasm] -> AMP [cytosol] + H+ [cytosol] + Hexadecenoyl-CoA (n-C16:1CoA) [cytosol] + Diphosphate [cytosol]. Fatty-acid-CoA ligase (hexadecenoate transport via vectoral Co-A coupling), encoded by fadD or fadK.
- H2O + Hexadecenoyl-CoA (n-C16:1CoA) -> CoA + H+ + Hexadecenoate (n-C16:1) in the cytosol. Fatty-acid-CoA thioesterase (hexadecenoate), encoded by tesB.
- ATP [cytosol] + CoA [cytosol] + H+ [periplasm] + Octadecanoate (n-C18:0) [periplasm] -> AMP [cytosol] + H+ [cytosol] + Diphosphate [cytosol] + Stearoyl-CoA (n-C18:0CoA) [cytosol]. Fatty-acid-CoA ligase (octadecanoate transport via vectoral Co-A coupling), encoded by fadK or fadD.
- H2O + Stearoyl-CoA (n-C18:0CoA) -> CoA + H+ + Octadecanoate (n-C18:0) in the cytosol. Fatty-acid-CoA thioesterase (octadecanoate) (EC 3.1.2.2), encoded by tesB.
- ATP [cytosol] + CoA [cytosol] + H+ [periplasm] + Octadecenoate (n-C18:1) [periplasm] -> AMP [cytosol] + H+ [cytosol] + Octadecenoyl-CoA (n-C18:1CoA) [cytosol] + Diphosphate [cytosol]. Fatty-acid-CoA ligase (octadecenoate transport via vectoral Co-A coupling), encoded by fadD or fadK.
- H2O + Octadecenoyl-CoA (n-C18:1CoA) -> CoA + H+ + Octadecenoate (n-C18:1) in the cytosol. Fatty-acid-CoA thioesterase (octadecenoate), encoded by tesB.
- ATP [cytosol] + CoA [cytosol] + H+ [periplasm] + Hexanoate (n-C6:0) [periplasm] -> AMP [cytosol] + H+ [cytosol] + Hexanoyl-CoA (n-C6:0CoA) [cytosol] + Diphosphate [cytosol]. Fatty-acid-CoA ligase (hexanoate transport via vectoral Co-A coupling), encoded by fadD or fadK.
- H2O + Hexanoyl-CoA (n-C6:0CoA) -> CoA + H+ + Hexanoate (n-C6:0) in the cytosol. Fatty-acid-CoA thioesterase (hexanoate), encoded by tesB.
- ATP [cytosol] + CoA [cytosol] + H+ [periplasm] + Octanoate (n-C8:0) [periplasm] -> AMP [cytosol] + H+ [cytosol] + Octanoyl-CoA (n-C8:0CoA) [cytosol] + Diphosphate [cytosol]. Fatty-acid-CoA ligase (octanoate transport via vectoral Co-A coupling), encoded by fadD or fadK.
- H2O + Octanoyl-CoA (n-C8:0CoA) -> CoA + H+ + Octanoate (n-C8:0) in the cytosol. Fatty-acid-CoA thioesterase (octanoate), encoded by tesB.
- Acetyl-CoA + D-Glucosamine 1-phosphate -> N-Acetyl-D-glucosamine 1-phosphate + CoA + H+ in the cytosol. Glucosamine-1-phosphate N-acetyltransferase (EC 2.3.1.4, 2.3.1.157), encoded by glmU.
- N-Acetyl-D-glucosamine 1-phosphate + H+ + UTP -> Diphosphate + UDP-N-acetyl-D-glucosamine in the cytosol. UDP-N-acetylglucosamine diphosphorylase (EC 2.7.7.23), encoded by glmU.
- UDP-N-acetyl-D-glucosamine + Undecaprenyl phosphate -> UMP + Undecaprenyl diphospho N-acetyl-glucosamine in the cytosol. UDP-N-acetylglucosamine:undecaprenylphosphate N-acetylglucosamine -1-phosphate transferase, encoded by rfe.
- UDP-N-acetyl-D-mannosaminouronate + Undecaprenyl diphospho N-acetyl-glucosamine -> H+ + UDP + Undecaprenyl-diphospho-N-acetylglucosamine-N-acetylmannosaminuronate in the cytosol. UDP-N-acetyl-D-mannosaminuronic acid transferase (EC 2.4.1.180), encoded by wecG.
- DTDP-4-acetamido-4,6-dideoxy-D-galactose + Undecaprenyl-diphospho-N-acetylglucosamine-N-acetylmannosaminuronate -> DTDP + H+ + Undecaprenyl-diphospho N-acetylglucosamine-N-acetylmannosaminuronate-N-acetamido-4,6-dideoxy-D-galactose in the cytosol. DTDP-N-4-acetamido-4,6-dideoxy-D-galactose transferase (EC 2.4.1.325), encoded by yifM.
- UDP-N-acetyl-D-glucosamine <-> UDP-N-acetyl-D-mannosamine in the cytosol. UDP-N-acetylglucosamine 2-epimerase (EC 5.1.3.14), encoded by wecB.
- H2O + 2 NAD+ + UDP-N-acetyl-D-mannosamine -> 3 H+ + 2 NADH + UDP-N-acetyl-D-mannosaminouronate in the cytosol. UDP-N-acetyl-D-mannosamine oxidoreductase (EC 1.1.1.336), encoded by wecC.
- Phosphoenolpyruvate + UDP-N-acetyl-D-glucosamine -> Phosphate + UDP-N-acetyl-3-O-(1-carboxyvinyl)-D-glucosamine in the cytosol. UDP-N-acetylglucosamine 1-carboxyvinyltransferase (EC 2.5.1.7), encoded by murA.
- H+ + NADPH + UDP-N-acetyl-3-O-(1-carboxyvinyl)-D-glucosamine -> NADP+ + UDP-N-acetylmuramate in the cytosol. UDP-N-acetylenolpyruvoylglucosamine reductase (EC 1.3.1.98), encoded by murB.
- L-Alanine + ATP + UDP-N-acetylmuramate -> ADP + H+ + Phosphate + UDP-N-acetylmuramoyl-L-alanine in the cytosol. UDP-N-acetylmuramoyl-L-alanine synthetase (EC 6.3.2.8), encoded by murC.
- ATP + D-Glutamate + UDP-N-acetylmuramoyl-L-alanine -> ADP + H+ + Phosphate + UDP-N-acetylmuramoyl-L-alanyl-D-glutamate in the cytosol. UDP-N-acetylmuramoyl-L-alanyl-D-glutamate synthetase (EC 6.3.2.9), encoded by murD.
- Meso-2,6-Diaminoheptanedioate + ATP + UDP-N-acetylmuramoyl-L-alanyl-D-glutamate -> ADP + H+ + Phosphate + UDP-N-acetylmuramoyl-L-alanyl-D-gamma-glutamyl-meso-2,6-diaminopimelate in the cytosol. UDP-N-acetylmuramoyl-L-alanyl-D-glutamyl-meso-2,6-diaminopimelate synthetase (EC 6.3.2.13), encoded by murE.
- DTTP + D-Glucose 1-phosphate + H+ -> DTDPglucose + Diphosphate in the cytosol. Glucose-1-phosphate thymidylyltransferase (EC 2.7.7.24), encoded by rfbA or rffH.
- DTDPglucose -> DTDP-4-dehydro-6-deoxy-D-glucose + H2O in the cytosol. DTDPglucose 4,6-dehydratase (EC 4.2.1.46), encoded by rfbB.
- DTDP-4-dehydro-6-deoxy-D-glucose + L-Glutamate -> 2-Oxoglutarate + DTDP-4-amino-4,6-dideoxy-D-galactose in the cytosol. DTDP-4-amino-4,6-dideoxy-D-glucose transaminase (EC 2.6.1.59), encoded by wecE.
- Acetyl-CoA + DTDP-4-amino-4,6-dideoxy-D-galactose -> CoA + DTDP-4-acetamido-4,6-dideoxy-D-galactose + H+ in the cytosol. DTDP-4-amino-4,6-dideoxy-D-glucose acetyltransferase (EC 2.3.1.210), encoded by wecD.
- DTDP-4-dehydro-6-deoxy-D-glucose -> DTDP-4-dehydro-6-deoxy-L-mannose in the cytosol. DTDP-4-dehydrorhamnose 3,5-epimerase (EC 5.1.3.13), encoded by rfbC.
- DTDP-4-dehydro-6-deoxy-L-mannose + H+ + NADPH -> DTDP-L-rhamnose + NADP+ in the cytosol. DTDP-4-dehydrorhamnose reductase (EC 1.1.1.133), encoded by rfbD.
- D-Glutamate <-> L-Glutamate in the cytosol. Glutamate racemase (EC 5.1.1.3), encoded by murI.
- D-Glucose 1-phosphate + H+ + UTP -> Diphosphate + UDPglucose in the cytosol. UTP-glucose-1-phosphate uridylyltransferase (irreversible) (EC 2.7.7.9, 2.7.7.64), encoded by galU.
- H2O + 2 NAD+ + UDPglucose -> 3 H+ + 2 NADH + UDP-D-glucuronate in the cytosol. UDPglucose 6-dehydrogenase (EC 1.1.1.22), encoded by ugd.
- GDP-D-mannose + H2O -> GMP + 2 H+ + D-Mannose 1-phosphate in the cytosol. GDP-mannose phyrophosphatase (EC 3.6.1.-, 3.6.1.21), encoded by yffH.
- D-Fructose 6-phosphate + L-Glutamine -> D-Glucosamine 6-phosphate + L-Glutamate in the cytosol. Glutamine-fructose-6-phosphate transaminase (EC 2.6.1.16), encoded by glmS.
- D-Glucosamine 1-phosphate <-> D-Glucosamine 6-phosphate in the cytosol. Phosphoglucosamine mutase (EC 5.4.2.10), encoded by mrsA.
- H2O + 1D-myo-Inositol 1-phosphate -> Myo-Inositol + Phosphate in the cytosol. Myo-inositol 1-phosphatase (EC 3.1.3.25), encoded by suhB.
- H2O + Undecaprenyl diphosphate -> H+ + Phosphate + Undecaprenyl phosphate in the cytosol. Undecaprenyl-diphosphatase, encoded by ybjG or pgpB.
- Undecaprenyl phosphate + Uridine 5''-diphospho-{beta}-4-deoxy-4-amino-L-arabinose -> Undecaprenyl phosphate-4-amino-4-deoxy-L-arabinose + UDP in the cytosol. Undecaprenyl phosphate 4-amino-4-deoxy L-arabinose synthase, encoded by arnC.
- H2O + Undecaprenyl diphosphate -> H+ + Phosphate + Undecaprenyl phosphate in the periplasm. Undecaprenyl-diphosphatase (periplasm), encoded by pgpB or ybjG.